Curated chemical-gene interactions, Comparative Toxicogenomics Database
Organism: Chlorocebus aethiops

Effects on cell and tissue processes:
- [the compound results in decreased viral entry into host cell] which results in decreased viral life cycle, in Vero Cells (PMID 32878932)

Compound: ethylisopropylamiloride (MeSH C039614)
